Organism: Mus musculus
Source: MitoCarta3.0 (Rath et al. 2021, PMID:33174596)

Members (5):
- Agmat (agmatinase): (matrix)
- Arg2 (arginase type II): (matrix)
- Dglucy (D-glutamate cyclase): (matrix)
- Slc25a21 (solute carrier family 25 (mitochondrial oxodicarboxylate carrier), member 21): (inner membrane)
- Sugct (succinyl-CoA glutarate-CoA transferase): (matrix)

Further genes annotated to more specific terms (85):
- Aadat (aminoadipate aminotransferase)
- Aass (aminoadipate-semialdehyde synthase)
- Abat (4-aminobutyrate aminotransferase)
- Acaa2 (acetyl-CoA acyltransferase 2)
- Acad8 (acyl-Coenzyme A dehydrogenase family, member 8)
- Acadsb (acyl-Coenzyme A dehydrogenase, short/branched chain)
- Acat1 (acetyl-Coenzyme A acetyltransferase 1)
- Adhfe1 (alcohol dehydrogenase, iron containing, 1)
- Agxt (alanine-glyoxylate aminotransferase)
- Agxt2 (alanine-glyoxylate aminotransferase 2)
- Akr7a5 (aldo-keto reductase family 7, member A5)
- Aldh18a1 (aldehyde dehydrogenase 18 family, member A1)
- Aldh4a1 (aldehyde dehydrogenase 4 family, member A1)
- Aldh5a1 (aldhehyde dehydrogenase family 5, subfamily A1)
- Aldh6a1 (aldehyde dehydrogenase family 6, subfamily A1)
- Aldh7a1 (aldehyde dehydrogenase family 7, member A1)
- Aldh9a1 (aldehyde dehydrogenase 9, subfamily A1)
- Amt (aminomethyltransferase)
- Auh (AU RNA binding protein/enoyl-coenzyme A hydratase)
- Bcat2 (branched chain aminotransferase 2, mitochondrial)
- Bckdha (branched chain ketoacid dehydrogenase E1, alpha polypeptide)
- Bckdhb (branched chain ketoacid dehydrogenase E1, beta polypeptide)
- Bckdk (branched chain ketoacid dehydrogenase kinase)
- Ca5a (carbonic anhydrase 5A)
- Ca5b (carbonic anhydrase 5B)
- Chdh (choline dehydrogenase)
- Comt (catechol-O-methyltransferase)
- Cps1 (carbamoyl-phosphate synthetase 1)
- Dbt (dihydrolipoamide branched chain transacylase E2)
- Dhtkd1 (dehydrogenase E1 and transketolase domain containing 1)
- Dld (dihydrolipoamide dehydrogenase)
- Dlst (dihydrolipoamide S-succinyltransferase)
- Dmgdh (dimethylglycine dehydrogenase precursor)
- Echs1 (enoyl Coenzyme A hydratase, short chain, 1, mitochondrial)
- Etfa (electron transferring flavoprotein, alpha polypeptide)
- Etfb (electron transferring flavoprotein, beta polypeptide)
- Etfdh (electron transferring flavoprotein, dehydrogenase)
- Gcat (glycine C-acetyltransferase (2-amino-3-ketobutyrate-coenzyme A ligase))
- Gcdh (glutaryl-Coenzyme A dehydrogenase)
- Gcsh (glycine cleavage system protein H (aminomethyl carrier))
- Gldc (glycine decarboxylase)
- Gls (glutaminase)
- Gls2 (glutaminase 2 (liver, mitochondrial))
- Glud1 (glutamate dehydrogenase 1)
- Glyat (glycine-N-acyltransferase)
- Got2 (glutamatic-oxaloacetic transaminase 2, mitochondrial)
- Gpt2 (glutamic pyruvate transaminase (alanine aminotransferase) 2)
- Grhpr (glyoxylate reductase/hydroxypyruvate reductase)
- Hadh (hydroxyacyl-Coenzyme A dehydrogenase)
- Hadha (hydroxyacyl-CoA dehydrogenase trifunctional multienzyme complex subunit alpha)
- Hadhb (hydroxyacyl-CoA dehydrogenase trifunctional multienzyme complex subunit beta)
- Hibadh (3-hydroxyisobutyrate dehydrogenase)
- Hibch (3-hydroxyisobutyryl-Coenzyme A hydrolase)
- Hmgcl (3-hydroxy-3-methylglutaryl-Coenzyme A lyase)
- Hoga1 (4-hydroxy-2-oxoglutarate aldolase 1)
- Hsd17b10 (hydroxysteroid (17-beta) dehydrogenase 10)
- Ivd (isovaleryl coenzyme A dehydrogenase)
- Kmo (kynurenine 3-monooxygenase)
- Kyat3 (kynurenine aminotransferase 3)
- Ldhb (lactate dehydrogenase B)
- Maoa (monoamine oxidase A)
- Maob (monoamine oxidase B)
- Mccc1 (methylcrotonoyl-Coenzyme A carboxylase 1 (alpha))
- Mccc2 (methylcrotonoyl-Coenzyme A carboxylase 2 (beta))
- Nags (N-acetylglutamate synthase)
- Nat8l (N-acetyltransferase 8-like)
- Oat (ornithine aminotransferase)
- Otc (ornithine transcarbamylase)
- Ppm1k (protein phosphatase 1K (PP2C domain containing))
- Prodh (proline dehydrogenase)
- Prodh2 (proline dehydrogenase (oxidase) 2)
- Pycr1 (pyrroline-5-carboxylate reductase 1)
- Pycr2 (pyrroline-5-carboxylate reductase family, member 2)
- Sardh (sarcosine dehydrogenase)
- Sdsl (serine dehydratase-like)
- Sfxn1 (sideroflexin 1)
- Sfxn3 (sideroflexin 3)
- Shmt2 (serine hydroxymethyltransferase 2 (mitochondrial))
- Slc25a12 (solute carrier family 25 (mitochondrial carrier, Aralar), member 12)
- Slc25a13 (solute carrier family 25 (mitochondrial carrier, adenine nucleotide translocator), member 13)
- Slc25a15 (solute carrier family 25 (mitochondrial carrier ornithine transporter), member 15)
- Slc25a2 (solute carrier family 25 (mitochondrial carrier, ornithine transporter) member 2)
- Slc25a29 (solute carrier family 25 (mitochondrial carrier, palmitoylcarnitine transporter), member 29)
- Slc25a38 (solute carrier family 25, member 38)
- Slc25a44 (solute carrier family 25, member 44)

Mitochondrial pathway: Amino acid metabolism
Parent terms: is a Metabolism
Child terms with annotated genes: Branched-chain amino acid metabolism (25); Branched-chain amino acid dehydrogenase complex (6); Lysine metabolism (16); Glycine metabolism (15); Glycine cleavage system (4); Proline metabolism (6); Glyoxylate metabolism (8); GABA metabolism (6); Glutamate metabolism (7); Urea cycle (8); Serine metabolism (5); Kynurenine metabolism (3); Catechol metabolism (3)
